RMND5A (Homo sapiens): relations recorded in Comparative Toxicogenomics Database
Pathway Commons computed the links between genes from records about chemicals. Many just mean that two genes share a chemical or a treatment in the cited papers.

RMND5A has its expression controlled by TGFB1 [PMID 30165855].
RMND5A is affected by (-)-epigallocatechin 3-gallate [PMID 22079256]; 17beta-estradiol [PMID 30165855]; N(alpha)-methyl-L-tryptophan [PMID 31054353]; Silver [PMID 26014281]; Zinc deficiency [PMID 18593933]; acrylamide [PMID 32763439]; aflatoxin B1 [PMID 27153756]; all-trans-retinoic acid [PMID 15498508]; amphotericin B [PMID 28534445]; benzo[a]pyrene [PMID 27901495]; benzo[a]pyrene diol epoxide I [PMID 26238291]; butanal [PMID 26079696]; cadmium atom [PMID 35301059]; cobalt dichloride [PMID 19376846]; copper(II) sulfate [PMID 19549813]; crocidolite asbestos [PMID 18687144]; fonofos [PMID 22847954]; hydrogen peroxide [PMID 18951874]; ivermectin [PMID 32959892]; paracetamol [PMID 21420995, 33387578]; parathion [PMID 22847954]; pentanal [PMID 26079696]; potassium chromate [PMID 22079256]; tamibarotene [PMID 15498508]; terbufos [PMID 22847954].
RMND5A is affected by tetrahydropalmatine [PMID 20109541]; theophylline [PMID 18951874]; urethane [PMID 28818685].